Organism: Xylella fastidiosa (strain M12)

Member: Lipoprotein signal peptidase, gene lspA (Xfasm12_1577), UniProt B0U3Q8, EC 3.4.23.36
  Release of signal peptides from bacterial membrane prolipoproteins. Hydrolyzes -Xaa-Yaa-Zaa-|-(S,diacylglyceryl)Cys-, in which Xaa is hydrophobic (preferably Leu), and Yaa (Ala or Ser) and Zaa (Gly or Ala) have small, neutral side chains.
  Location: Cell inner membrane; Multi-pass membrane protein
  Evidence for the pathway: by sequence model

Pathway: lipoprotein biosynthesis (signal peptide cleavage) (protein modification) in Xylella fastidiosa (strain M12).
